SENP2 (Homo sapiens): relations recorded in PhosphoSitePlus

SENP2 has its phosphorylation controlled by CHEK1 [PMID 20686112, 21851590, 21983960, 22617229, 23186163, 23312004 and 6 more]; RPS6KA1 [PMID 25689261].